Reaction: diphosphate (MNXM11) + NADP(+) (MNXM5) + AMP (MNXM728294) + L-tyrosinal (MNXM746517) = H(+) (MNXM1) + ATP (MNXM3) + NADPH (MNXM738702) + L-tyrosine (MNXM76)
Mass and charge balanced.
Compounds:
- diphosphate (MNXM11; chebi:33019), HO7P2, charge -3, SMILES [H]OP(=O)([O-])OP(=O)([O-])[O-]
- NADP(+) (MNXM5; chebi:58349), C21H25N7O17P3, charge -3, SMILES NC(=O)C1=CC=C[N+]([C@@H]2O[C@H](COP(=O)([O-])OP(=O)([O-])OC[C@H]3O[C@@H](N4C=NC5=C4N=CN=C5N)[C@H](OP(=O)([O-])[O-])[C@@H]3O)[C@@H](O)[C@H]2O)=C1
- AMP (MNXM728294; chebi:456215), C10H12N5O7P, charge -2, SMILES NC1=NC=NC2=C1N=CN2[C@@H]1O[C@H](COP(=O)([O-])[O-])[C@@H](O)[C@H]1O
- L-tyrosinal (MNXM746517; chebi:141668), C9H12NO2, charge 1, SMILES [NH3+][C@H](C=O)CC1=CC=C(O)C=C1
- H(+) (MNXM1; mnx:PROTON), H, charge 1, SMILES [H+]
- ATP (MNXM3; chebi:30616), C10H12N5O13P3, charge -4, SMILES NC1=NC=NC2=C1N=CN2[C@@H]1O[C@H](COP(=O)([O-])OP(=O)([O-])OP(=O)([O-])[O-])[C@@H](O)[C@H]1O
- NADPH (MNXM738702; chebi:57783), C21H26N7O17P3, charge -4, SMILES NC(=O)C1=CN([C@@H]2O[C@H](COP(=O)([O-])OP(=O)([O-])OC[C@H]3O[C@@H](N4C=NC5=C4N=CN=C5N)[C@H](OP(=O)([O-])[O-])[C@@H]3O)[C@@H](O)[C@H]2O)C=CC1
- L-tyrosine (MNXM76; chebi:58315), C9H11NO3, charge 0, SMILES [NH3+][C@@H](CC1=CC=C(O)C=C1)C(=O)[O-]

The same reaction in each source database:
- KEGG: L-Tyrosinal + NADP+ + AMP + Diphosphate <=> L-Tyrosine + NADPH + H+ + ATP
- MetaCyc: AMP + diphosphate + NADP+ + L-tyrosinal <= ATP + NADPH + L-tyrosine + H+
- Rhea: L-tyrosinal + AMP + diphosphate + NADP(+) = L-tyrosine + NADPH + ATP + H(+)
- ModelSEED: NADP + PPi + AMP + (2S)-2-amino-3-(4-hydroxyphenyl)propanal = ATP + NADPH + L-Tyrosine

Names: (2S)-2-amino-3-(4-hydroxyphenyl)propanal:NADP+ oxidoreductase (ATP-forming); L-tyrosine reductase
EC numbers: 1.2.1.101 (L-tyrosine reductase); 1.2.1.ah
Source identifiers: KEGG R12235, MetaCyc RXN-19914, Rhea 57412, ModelSEED rxn45806
MetaNetX MNXR170917
